Relations of Homo sapiens KCNA6 in Comparative Toxicogenomics Database, through Pathway Commons
Pathway Commons computed the links between genes from records about chemicals. Many just mean that two genes share a chemical or a treatment in the cited papers.

KCNA6 is affected by Aflatoxin B2 alpha [PMID 30157460]; CGP 52608 [PMID 28238834]; Glyphosate [PMID 35377194]; benzo[a]pyrene [PMID 27901495]; copper(II) sulfate [PMID 19549813]; lead(0) [PMID 28903495]; valproic acid [PMID 29154799].
KCNA6 is in a complex with RORA.